MNXR166861: reaction in the MetaNetX namespace

Reaction: a 1-acyl-2-octadecanoyl-sn-glycero-3-phosphate + CoA = octadecanoyl-CoA + a 1-acyl-sn-glycero-3-phosphate
Not balanced or not checked.
Compounds:
- a 1-acyl-2-octadecanoyl-sn-glycero-3-phosphate (MNXM101266; chebi:64861), C22H40O8P*, charge -2, SMILES [*]C(=O)OC[C@H](COP(=O)([O-])[O-])OC(=O)CCCCCCCCCCCCCCCCC
- CoA (MNXM727276; chebi:57287), C21H32N7O16P3S, charge -4, SMILES CC(C)(COP(=O)([O-])OP(=O)([O-])OC[C@H]1O[C@@H](N2C=NC3=C2N=CN=C3N)[C@H](O)[C@@H]1OP(=O)([O-])[O-])[C@@H](O)C(=O)NCCC(=O)NCCS
- octadecanoyl-CoA (MNXM1104352; chebi:57394), C39H66N7O17P3S, charge -4, SMILES CCCCCCCCCCCCCCCCCC(=O)SCCNC(=O)CCNC(=O)[C@H](O)C(C)(C)COP(=O)([O-])OP(=O)([O-])OC[C@H]1O[C@@H](N2C=NC3=C2N=CN=C3N)[C@H](O)[C@@H]1OP(=O)([O-])[O-]
- a 1-acyl-sn-glycero-3-phosphate (MNXM728506; chebi:57970), C4H6O7P*, charge -2, SMILES [*]C(=O)OC[C@@H](O)COP(=O)([O-])[O-]

The same reaction in each source database:
- Rhea 33319: a 1-acyl-sn-glycero-3-phosphate + octadecanoyl-CoA = a 1-acyl-2-octadecanoyl-sn-glycero-3-phosphate + CoA
